TRIM40: innate immunity interactions
Curated in InnateDB. Organism: Homo sapiens.

- APP physically associates with TRIM40 (physical association). protein array, PMID 21832049